Data on one enzyme class from the literature (BRENDA)
Reaction: 2-Oxoglutaramate + H2O = 2-oxoglutarate + NH3

Cobzaru, C.; Ganas, P.; Mihasan, M.; Schleberger, P.; Brandsch, R. Homologous gene clusters of nicotine catabolism, including a new omega-amidase for alpha-ketoglutaramate, in species of three genera of Gram-positive bacteria (2011), Res. Microbiol., 162, 285-291.
Organisms: Paenarthrobacter nicotinovorans
Substrates and products: 2-oxoglutaramate + H2O -> ?; L-glutamic acid + H2O -> ? (poor substrate)
KM: 6.3 mM for 2-Oxoglutaramate (pH 7.1, 30 °C)
kcat: 194 s-1 for 2-Oxoglutaramate (pH 7.1, 30 °C)
Subunits: homotetramer (4 * 32300, gel filtration)
Molecular weight: 32300 Da (calculated from cDNA); 137000 Da (gel filtration)
pH optimum: 7.1 (assay at)
Temperature optimum: 30 °C (assay at)
Cloning: expressed in Escherichia coli

Enzyme: EC 3.5.1.111: 2-oxoglutaramate amidase.
Class: Hydrolases > Acting on carbon-nitrogen bonds, other than peptide bonds > In linear amides
Synonyms: omega-amidase
BRENDA pathways: glutamate and glutamine metabolism
KEGG pathways: Alanine, aspartate and glutamate metabolism
MetaCyc pathways: S-methyl-5-thio-alpha-D-ribose 1-phosphate degradation I; nicotine degradation I (pyridine pathway)
Cobzaru 2011, Protein: Q93NG1
Cobzaru 2011, Names used: omega-amidase